Causal activity model. Organism: Homo sapiens.

1. mRNA m(6)A methyltransferase activity, enabled by METTL3 [PMID 27373337, PMID 27627798]
   part of: mRNA modification [PMID 27373337, PMID 27627798]
   provides input for step 2 (XRN1 5'-3' RNA exonuclease activity) [PMID 27373337, PMID 27627798]

2. 5'-3' RNA exonuclease activity, enabled by XRN1 [PMID 33472058]
   output: N(6)-methyladenosine (located in cytosol) [PMID 33472058]
   part of: mRNA catabolic process [PMID 33472058]

3. adenosine kinase activity, enabled by ADK [PMID 40840445]
   N(6)-methyladenosine (located in cytosol) => N(6)-methyl-AMP(2-) (located in cytosol) [PMID 40840445]
   occurs in: cytosol [PMID 8577746]
   part of: toxic metabolite repair [PMID 40840445]

4. N6-methyl-AMP deaminase activity, enabled by MAPDA [PMID 40840445]
   N(6)-methyl-AMP(2-) (located in cytosol) => IMP(2-) (located in cytosol) [PMID 40840445]
   occurs in: cytosol [GO_REF:0000024]
   part of: toxic metabolite repair [PMID 40840445]

Gene products: ADK, MAPDA, METTL3, XRN1

Model: Detoxification of N(6)-methyladenosine by ADK and MAPDA/ADAL (Human).